Pathway figure: Phosphatidylcholine metabolism
Paper: Nuclear Magnetic Resonance Detects Phosphoinositide 3-Kinase/Akt-Independent Traits Common to Pluripotent Murine Embryonic Stem Cells and Their Malignant Counterparts. Hanna M Romanska, et al. Neoplasia. 2009 Dec;11(12):1301-1308. PMC2794511, F1
Possible Homo sapiens genes, matched automatically to the figure's text: PRKAR1A, PRKCQ, PRKACG, PRKD3, PRKACA, PRKACB, PRKCZ, PRKCI, PRKCE, PI3, PRKCH, PRKAR2A, PRKAR2B, ERAS, PRKCA, PRKCG, PRKCD, PRKAR1B, PRKCB

Caption: Phosphatidylcholine metabolism. The tinted square highlights the pathway of the choline cycle investigated in the study. CDP-choline indicates cytidine diphosphate choline; PKC, protein kinase C; PKA, protein kinase A.
